Causal activity model. Organism: Danio rerio.

1. activity of cdh6 [mutant phenotype: PMID 21584906]
   is causally upstream of or within cranial ganglion development [mutant phenotype: PMID 21584906]

2. activity of cdh6 [mutant phenotype: PMID 21584906]
   is causally upstream of or within lateral line ganglion development [mutant phenotype: PMID 21584906]

3. activity of cdh6 [mutant phenotype: PMID 21584906]
   is causally upstream of or within cranial nerve development [mutant phenotype: PMID 21584906]

Gene products: cdh6

Model: cranial ganglion development enabled by cdh6 (D. rerio)